Organism: Homo sapiens
Source: DisGeNet, disease

Members (83):
- A2M, ABCA7, ABI3, ACE, ACHE, AMFR, APBB2, APOE, APP, ARC, ATP5F1A, BACE1, BAX, BCHE, BCL2, BDNF, BIN1, BLMH, CALM1, CASP3, CD2AP, CD33, CHRNA7, CHRNB2, CLU, CR1, CRH, CST3, CYP2D6, CYP46A1, DHCR24, DPYSL2, EIF2S1, ENO1, EPHA1, ESR1, F2, GAPDHS, GSK3B, HFE, HLA-DRB5, HMOX1, IDE, IGF1, IGF1R, IGF2, IGF2R, IL1B, INS, INSR
- LEP, MAOB, MAPT, MPO, MS4A4A, MTHFR, NCSTN, NOS3, NPY, PAXIP1, PCDH11X, PICALM, PLAU, PLCG2, PPARG, PRNP, PSEN1, PSEN2, PYY, RELN, SLC2A4, SLC30A4, SLC30A6, SOD2, SORL1, TF, TFAM, TNF, TPI1, TPP1, TREM2, VEGFA, VSNL1

Category: Presenile dementia